Curated chemical-gene interactions, Comparative Toxicogenomics Database
Organism: Homo sapiens

The compound analog results in increased expression of mRNA:
- GAP43 (PMID 23643828)

The compound analog results in increased expression of protein:
- GAP43 (PMID 23643828)

The compound analog affects the localization of protein:
- PRKCA (PMID 23643828)

Interactions in context:
- Go 6976 inhibits the reaction [the compound analog results in increased expression of GAP43 protein] (PMID 23643828)
- Go 6976 inhibits the reaction [the compound analog affects the localization of PRKCA protein] (PMID 23643828)

Effects on cell and tissue processes:
- the compound analog results in increased cell differentiation, in Bone Marrow, Cell Line, Tumor (PMID 23643828)
- the compound analog results in decreased cell population proliferation, in Bone Marrow, Cell Line, Tumor (PMID 23643828)
- the compound analog results in increased neuron projection development, in Bone Marrow, Cell Line, Tumor (PMID 23643828)

Compound: isophthalate (MeSH C059768)
